Organism: Homo sapiens

Regulation collected from pathway and interaction resources:
1. E2F4 (Transcription factor E2F4) regulates transcription of [this gene product] [HTRIdb; PMID 17531812]

Intercellular roles and location: intracellular, transmembrane

Target: GDAP1L1
Identifier: Q96MZ0
Protein name: Ganglioside-induced differentiation-associated protein 1-like 1